phenolic malonylglucosides biosynthesis

Organisms with evidence: Arabidopsis thaliana col, Medicago truncatula, Nicotiana tabacum
Source: MetaCyc

Reaction steps:
1. UDP-α-D-glucose + 1-naphthol => 1-naphthol glucoside + UDP + H+ (EC 2.4.1.35; RXN-12698)
   no enzyme is linked to this step in the database
2. 1-naphthol glucoside + malonyl-CoA => 1-naphthol 6'-O-malonylglucoside + coenzyme A (EC 2.3.1.-; RXN-12697)
   enzyme: 1-naphthol glucoside glucoside 6'-O malonyltransferase [Arabidopsis thaliana], encoded by PMaT2 (At3g29670)
   enzyme: 1-naphthol glucoside 6'-O malonyltransferase [Arabidopsis thaliana], encoded by PMaT1 (At5g39050)
3. UDP-α-D-glucose + 2-naphthol => 2-naphthol glucoside + UDP + H+ (EC 2.4.1.35; RXN-12696)
   no enzyme is linked to this step in the database
4. 2-naphthol glucoside + malonyl-CoA => 2-naphthol 6'-O-malonylglucoside + coenzyme A (EC 2.3.1.-; RXN-12695)
   enzyme: 2-naphthol glucoside 6'-O malonyltransferase [Arabidopsis thaliana], encoded by PMaT1 (At5g39050)
   enzyme: 2-naphthol glucoside glucoside 6'-O malonyltransferase [Arabidopsis thaliana], encoded by PMaT2 (At3g29670)
5. 4-methylumbelliferyl glucoside + malonyl-CoA => 4-methylumbelliferone 6'-O-malonylglucoside + coenzyme A (EC 2.3.1.-; RXN-12699)
   enzyme: 4-methylumbelliferyl glucoside 6'-O malonyltransferase [Arabidopsis thaliana], encoded by PMaT1 (At5g39050)
   enzyme: 4-methylumbelliferyl glucoside 6'-O-malonyltransferase [Arabidopsis thaliana], encoded by PMaT2 (At3g29670)

Genes (2): PMaT2, PMaT1

Identifier: PWY-6930
Pathway class: Aromatic Compound Biosynthesis; Glycosylation; Metabolic Clusters
Expected taxonomic range: Embryophyta
References: PMID 6303788, 1832837, 7894495, 11598135, 15860007, 20626660

Summary:
General Background

Plants must confront many different dangerous xenobiotic compounds in their environments. Often, plant enzymes modify these compounds to change their reactivity and/or subcellular localization in order to render them less toxic [PMID 20626660]. Glycosylation, glutathione conjugation, sulfonylation, and other modifications have been observed in many plant species and their role in detoxification has been compared to xenobiotic modifications that take place in the liver [PMID 7894495]. Sometimes, multiple modifications may be introduced sequentially, such as the glycosylation followed by malonylation depicted in this pathway [PMID 6303788, 1832837, 20626660, 11598135].

About This Pathway

Naphthols are phenolic xenobiotic compounds that may be encountered in the soil by plants. Studies on tobacco cultured cells indicate that naphthols are harmful. Not surprisingly, tobacco, as well as several other plant species, including Arabidopsis thaliana, Medicago truncatula, and Oryza sativa (rice) modify naphthols forming compounds such as 2-naphthol 6'-O-malonylglucoside [PMID 15860007, 20626660].

In this pathway, glucosyl moieties are first introduced by glucosyltransferases. When plants are grown in liquid media, glucosylated naphthols are excreted into the solution by some plant species, including Arabidopsis and tobacco [PMID 20626660]. However, malonyltransferases, such as two enzymes identified in Arabidopsis ( PMaT1 and PMaT2) and one in tobacco can further modify the glucosylated naphthols to produce malonylated glucosides. In contrast to the glucosides, these doubly modified compounds appear to be retained within plants, presumably within the vacuole [PMID 20626660]. The compounds present in this pathway represent a subset of the products that can be formed by PMaT1 and PMaT2 in vitro. Further work will be required to understand the biologically relevant substrates of these enzymes and to gain a better understanding of how both glycosylation and subsequent malonylation of compounds contribute to plant defense against both xenobiotics and endogenously produced harmful compounds [PMID 20626660].
